# MLKL compound 1
Type: synthetic organic

Targets:
1. kinase insert domain receptor [KDR] (inhibitor, inhibition; pIC50 8.7; human; PMID 15990302)
2. mixed lineage kinase domain like pseudokinase [MLKL] (inhibitor, inhibition; pIC50 6.3-7.0; human; PMID 25288762)
3. mixed lineage kinase domain like pseudokinase [MLKL] (binding; pKd 5.0; human; PMID 25288762)